Equation: L-ornithine = D-ornithine
Left side:
- L-ornithine [L-ornithinium(1+)]: CHEBI:46911; formula C5H13N2O2, charge 1; SMILES [NH3+]CCC[C@H]([NH3+])C(=O)[O-]
Right side:
- D-ornithine [D-ornithinium(1+)]: CHEBI:57668; formula C5H13N2O2, charge 1; SMILES [NH3+]CCC[C@@H]([NH3+])C(=O)[O-]
Reaction SMILES (left to right): [NH3+]CCC[C@H]([NH3+])C(=O)[O-]>>[NH3+]CCC[C@@H]([NH3+])C(=O)[O-]
Status: approved, chemically balanced.
Specific form of: an L-alpha-amino acid = a D-alpha-amino acid (RHEA:18317)

Enzymes curated in Swiss-Prot (6 proteins, 6 organisms):
- Acetoanaerobium sticklandii (strain ATCC 12662 / DSM 519 / JCM 1433 / CCUG 9281 / NCIMB 10654 / HF) (Clostridium sticklandii): orr (C1FW08; experimental; PMID:10715017, PMID:19251850)
- Bacillus subtilis (strain 168): racX (P32960; experimental; PMID:28894939)
- Pseudomonas taetrolens: argR (I0J1I6; experimental; PMID:19300994, PMID:20564572)
- Thermotoga maritima (strain ATCC 43589 / DSM 3109 / JCM 10099 / NBRC 100826 / MSB8): TM_1597 (Q9X1T3; experimental; PMID:30548096)
- Vibrio cholerae serotype O1 (strain ATCC 39315 / El Tor Inaba N16961): bsrV (Q9KSE5; experimental; PMID:24419381)
- Bacillus licheniformis: bacB (O68007)

Literature: PMID:10715017

Enzyme classification: EC 5.1.1.12, ornithine racemase
Gene Ontology function: GO:0050157 ornithine racemase activity
Cross-references: MetaCyc ORNITHINE-RACEMASE-RXN; KEGG R00672
Rhea entry RHEA:11584.
